Reaction class: C1b-C2b:*-*:C1c+C4a-C2c+C1b; C1c-C2c:*-*:C1a+C1b+C1b-C1a+C1b+C2b; C4a-C1b:*-*:C1b+O4a-C2b+O2b; O4a-O2b:*-P1b:C4a-C1b
KEGG reaction class RC02167 (atom-type changes at the reaction centre, the different atoms and the matched atoms)

Substrate-product pairs:
* Geranyl diphosphate / (R)-(+)-Citronellal

Reactions:
* Geranyl diphosphate <=> (R)-(+)-Citronellal (R08399)
